Regulon: LexA regulon
Organism: Renibacterium salmoninarum ATCC 33209
Source: RegPrecise 3
Regulator type: Transcription factor
Regulation mode: repressor
Size: 8 genes in 4 operons
Method: comparative genomics reconstruction; positions are relative to the first gene's start codon
Biological process: SOS response
Effector: DNA damage
Regulator family: LexA
Regulator locus tag: RSal33209_0733
Regulog: LexA - Micrococcineae

Regulated operons:
- Achl_2045. Site: TCGAATATATATTCGA at -101 (score 5.7). Genes: Achl_2045 (RSal33209_3492): Conserved hypothetical protein.
- lexA. Sites: TAGAACATGTTTTCGA at -118 (score 5.4); TAGAACATATATTTGA at -52 (score 5.1). Genes: lexA (RSal33209_0733): SOS-response repressor and protease LexA (EC 3.4.21.88).
- uvrA-PF00702-PF01553-uvrC. Site: TCGAAGACATTTTCGA at -30 (score 5.4). Genes: uvrA (RSal33209_2279): Excinuclease ABC, subunit A; PF00702 (RSal33209_2278): Putative phosphatase, HAD family; PF01553 (RSal33209_2277): Putative acyltransferase; uvrC (RSal33209_2276): Excinuclease ABC, subunit C.
- recA-recX. Site: TCGAATATCTGTTCGG at -116 (score 5.4). Genes: recA (RSal33209_0722): Recombinase A; recX (RSal33209_0723): Regulatory protein RecX.
